SNORD55 (Homo sapiens): relations recorded in Comparative Toxicogenomics Database

SNORD55 is affected by (-)-epigallocatechin 3-gallate [PMID 22079256]; benzo[a]pyrene [PMID 27901495]; potassium chromate [PMID 22079256]; versicolorin A [PMID 32106047].